S-methylisothiopseudouronium
Azumapecten farreri, Comparative Toxicogenomics Database, MeSH C027744

Interactions in context:
- S-methylisothiopseudouronium promotes the reaction [lipopolysaccharide, Escherichia coli O111 B4 results in decreased expression of SIGIRR protein] (PMID 25149594)
- S-methylisothiopseudouronium promotes the reaction [lipopolysaccharide, Escherichia coli O111 B4 results in increased expression of TDX protein] (PMID 25149594)
- S-methylisothiopseudouronium promotes the reaction [lipopolysaccharide, Escherichia coli O111 B4 results in decreased expression of TUBB4B protein] (PMID 25149594)
- S-methylisothiopseudouronium inhibits the reaction [lipopolysaccharide, Escherichia coli O111 B4 results in decreased expression of TYR protein] (PMID 25149594)
